Potent Antibiotic Lemonomycin: A Glimpse of Its Discovery, Origin, and Chemical Synthesis
Potent Antibiotic Lemonomycin: A Glimpse of Its Discovery, Origin, and Chemical Synthesis. Shunan Tao, et al. Molecules. 2022 Jul;27(13):4324. PMC9268379, SF3

Proposed biosynthetic pathway toward aclidinomycins J and K.
